Zfat (MGI:MGI:2681865)
Organism: Mus musculus
Type: Gene Ontology causal activity model

Annotated activities:
- Zfat has DNA-binding transcription activator activity, RNA polymerase II-specific; input Gata1; occurs in blood island [direct assay: PMID 20660741]
- Zfat has DNA-binding transcription activator activity, RNA polymerase II-specific; input Tal1; occurs in blood island [direct assay: PMID 20660741]
- Zfat has DNA-binding transcription activator activity, RNA polymerase II-specific; input Lmo2; occurs in blood island [direct assay: PMID 20660741]
- Zfat acts causally upstream of or within hematopoietic progenitor cell differentiation (occurs in blood island) [mutant phenotype: PMID 20660741]
- Zfat acts causally upstream of or within hemopoiesis (results in development of blood island) [mutant phenotype: PMID 20660741]
- Zfat acts causally upstream of or within spongiotrophoblast layer development (results in development of blood island) [mutant phenotype: PMID 20660741]
Other statements:
- Zfat (located in nucleus (part of blood island)) [curator inference: PMID 20660741]